JWS Online model ehrenstein1


The SBML for this model was obtained from the BioModels database (BioModels ID: BIOMD0000000552) Biomodels notes: Figure 1 has been reproduced here. Time course of the decline in acetylcholine is plotted ranging different values for k2 parameter. The simulation was done using Copasi v4.12 (Build 81) and the plots were generated using Gnuplot. The Copasi file of the model with simulation settings can be downloaded from the below link. JWS Online curation: This model was curated by reproducing the figures as described in the BioModels Notes. No additional changes were made.

The choline-leakage hypothesis for the loss of acetylcholine in Alzheimer's disease.

  • G Ehrenstein
  • Z Galdzicki
  • GD Lange
Biophys. J. 1997; 73 (3): 1276-1280
Abstract
We present a hypothesis for the loss of acetylcholine in Alzheimer's disease that is based on two recent experimental results: that beta-amyloid causes leakage of choline across cell membranes and that decreased production of acetylcholine increases the production of beta-amyloid. According to the hypothesis, an increase in beta-amyloid concentration caused by proteolysis of the amyloid precursor protein results in an increase in the leakage of choline out of cells. This leads to a reduction in intracellular choline concentration and hence a reduction in acetylcholine production. The reduction in acetylcholine production, in turn, causes an increase in the concentration of beta-amyloid. The resultant positive feedback between decreased acetylcholine and increased beta-amyloid accelerates the loss of acetylcholine. We compare the predictions of the choline-leakage hypothesis with a number of experimental observations. We also approximate it with a pair of ordinary differential equations. The solutions of these equations indicate that the loss of acetylcholine is very sensitive to the initial rate of beta-amyloid production.

0.001 litre
86400.0 second
0.001 mole
Compartments (id, dimensions, size)
Brain Brain 3.0 1.0
Species (id, initial quantity, compartment)
a a 50.0 Brain (Brain)
aRel aRel 1.0 Brain (Brain)
b b 0.0 Brain (Brain)

Reactions (id, equation, then rate law)
Abeta_formation_from_APP Abeta formation from APP ∅ > b

Brain * Constant_flux__irreversible(k2)
Decrease_in_the_extracellular_concentration_of_beta_amyloid Decrease in the extracellular concentration of beta-amyloid b > ∅

Brain * Decrease_in_the_extracellular_concentration_of_beta_amyloid_0(k4, b)
Effect_of_extracellular_ACh Effect of extracellular ACh b > ∅

Brain * Effect_of_extracellular_ACh_0(k3, a)
Loss_of_intracellular_choline Loss of intracellular choline a > ∅

Brain * Loss_of_intracellular_choline_0(k1, a, b)

Global parameters

Id Value
k1 0.007
k2 0.33
k3 0.0042
k4 0.01

Local parameters

Id Value Reaction

Assignment rules

aRel = a / 50.0

Rate rules

Algebraic rules

Decrease_in_the_extracellular_concentration_of_beta_amyloid_0(k4, b) = k4 * b
Effect_of_extracellular_ACh_0(k3, a) = k3 * a
Loss_of_intracellular_choline_0(k1, a, b) = k1 * a * b
Constant_flux__irreversible(v) = v
Trigger Assignments